MNXR183021: reaction in the MetaNetX namespace

Reaction: CMP + GQ1b = CMP-N-acetyl-beta-neuraminate + a ganglioside GT1b (d18:1(4E))
Not balanced or not checked.
Compounds:
- CMP (MNXM1103302; chebi:60377), C9H12N3O8P, charge -2, SMILES NC1=NC(=O)N([C@@H]2O[C@H](COP(=O)([O-])[O-])[C@@H](O)[C@H]2O)C=C1
- GQ1b (MNXM55634; keggG:G03812)
- CMP-N-acetyl-beta-neuraminate (MNXM1103953; chebi:57812), C20H29N4O16P, charge -2, SMILES CC(=O)N[C@H]1[C@H]([C@H](O)[C@H](O)CO)O[C@](OP(=O)([O-])OC[C@H]2O[C@@H](N3C=CC(N)=NC3=O)[C@H](O)[C@@H]2O)(C(=O)[O-])C[C@@H]1O
- a ganglioside GT1b (d18:1(4E)) (MNXM732820; chebi:78452), C78H127N5O47*, charge -3, SMILES [*]C(=O)N[C@@H](CO[C@@H]1O[C@H](CO)[C@@H](O[C@@H]2O[C@H](CO)[C@H](O[C@@H]3O[C@H](CO)[C@H](O)[C@H](O[C@@H]4O[C@H](CO)[C@H](O)[C@H](O[C@]5(C(=O)[O-])C[C@H](O)[C@@H](NC(C)=O)[C@H]([C@H](O)[C@H](O)CO)O5)[C@H]4O)[C@H]3NC(C)=O)[C@H](O[C@]3(C(=O)[O-])C[C@H](O)[C@@H](NC(C)=O)[C@H]([C@H](O)[C@@H](CO)O[C@]4(C(=O)[O-])C[C@H](O)[C@@H](NC(C)=O)[C@H]([C@H](O)[C@H](O)CO)O4)O3)[C@H]2O)[C@H](O)[C@H]1O)[C@H](O)/C=C/CCCCCCCCCCCCC

The same reaction in each source database:
- ModelSEED rxn39549: CMP-N-acetylneuraminate + GT1b = CMP + GQ1b
